# heterogeneous nuclear ribonucleoprotein C1/C2
KEGG ortholog K12884
Symbol: HNRNPC

## Pathways
- Spliceosome (map03040)

## Diseases
- Autosomal dominant intellectual developmental disorder (H00773)

## Functional classification
- KEGG Orthology (KO) > Brite Hierarchies > Protein families: genetic information processing > Spliceosome
- Spliceosome > Common components > Common spliceosomal components > hnRNP proteins

## Genes in model organisms
- Homo sapiens (human): HNRNPCL4, HNRNPC, HNRNPCL1, HNRNPCL2, HNRNPCL3
- Mus musculus (house mouse): Hnrnpc
- Rattus norvegicus (rat): Hnrnpc
- Danio rerio (zebrafish): hnrnpcb, hnrnpca

## References
- Kim JH et al. Heterogeneous nuclear ribonucleoprotein C modulates translation of c-myc mRNA in a cell cycle phase-dependent manner. Mol Cell Biol 23:708-20 (2003) PMID:12509468
- Shetty S. Regulation of urokinase receptor mRNA stability by hnRNP C in lung epithelial cells. Mol Cell Biochem 272:107-18 (2005) PMID:16010978
